DMBT1 (deleted in malignant brain tumors 1)
Signalling relations curated in SPIKE. Organism: Homo sapiens.

Interacts with: CAV2 (IP) [PMID 17353931]; CDK5RAP3 (Y2H) [PMID 17145710, 17353931]; CAV1 (Y2H) [PMID 17145710]